MED14OS (Homo sapiens): relations recorded in Comparative Toxicogenomics Database
Pathway Commons computed the links between genes from records about chemicals. Many just mean that two genes share a chemical or a treatment in the cited papers.

MED14OS has its expression controlled by INS [PMID 28628672].
MED14OS is affected by 2-palmitoylglycerol [PMID 37199045]; 3-isobutyl-1-methyl-7H-xanthine [PMID 28628672]; N(alpha)-methyl-L-tryptophan [PMID 31054353]; bisphenol A [PMID 28628672]; butanal [PMID 26079696]; dexamethasone [PMID 28628672]; indometacin [PMID 28628672]; methotrexate [PMID 24449571].